Relations of Homo sapiens KMT2E-AS1 in Comparative Toxicogenomics Database, through Pathway Commons
Pathway Commons computed the links between genes from records about chemicals. Many just mean that two genes share a chemical or a treatment in the cited papers.

KMT2E-AS1 has its expression controlled by TP53 [PMID 19946333].
KMT2E-AS1 has its state changed by AQP7 [PMID 11972053, 32406909]; AQP9 [PMID 11972053, 19341753, 32406909]; AS3MT [PMID 28537708, 32406909]; CTSL [PMID 23968587, 32406909]; GSTO1 [PMID 16930657, 32406909]; PNP [PMID 12928150, 19248796, 32406909]; SLCO1B1 [PMID 16479312, 32406909].
KMT2E-AS1 is affected by 17beta-estradiol [PMID 31614463]; Lactic Acid [PMID 30851411]; N,N-diethyl-m-toluamide [PMID 28991164]; arsenite(3-) [PMID 32406909]; fipronil [PMID 28991164]; tris(2-butoxyethyl) phosphate [PMID 29024780].
KMT2E-AS1 is in a complex with G3BP1.